Compound: Lauroyl-CoA
KEGG compound C01832
Also called: Lauroyl coenzyme A; Dodecanoyl-CoA

Properties
Formula: C33H58N7O17P3S
Exact mass: 949.2823
Mol weight: 949.84

Reactions
(2S,3S)-2-Hydroxytridecane-1,2,3-tricarboxylate + CoA <=> Lauroyl-CoA + H2O + Oxaloacetate (R03735, EC 2.3.3.2)
Lauroyl-CoA + NADP+ <=> 2-trans-Dodecenoyl-CoA + NADPH + H+ (R03856, EC 1.3.1.38, 1.3.1.8)
Lauroyl-CoA + FAD <=> 2-trans-Dodecenoyl-CoA + FADH2 (R03857, EC 1.3.3.6, 1.3.8.7)
Lauroyl-CoA + Acetyl-CoA <=> CoA + 3-Oxotetradecanoyl-CoA (R03858, EC 2.3.1.16)
(3S,4S)-3-Hydroxytetradecane-1,3,4-tricarboxylate + CoA <=> Lauroyl-CoA + H2O + 2-Oxoglutarate (R03859, EC 2.3.3.4)
Lauroyl-CoA + Malonyl-[acyl-carrier protein] <=> 3-Oxotetradecanoyl-[acp] + CoA + CO2 (R12735, EC 2.3.1.301)

Pathways
Fatty acid elongation (map00062)
Fatty acid degradation (map00071)
Metabolic pathways (map01100)
Fatty acid metabolism (map01212)

Modules
Fatty acid elongation in mitochondria (M00085)
beta-Oxidation (M00087)

Classification
Lipids > FA  Fatty acyls > FA07 Fatty esters > FA0705 Fatty acyl CoAs

Cross-references
CAS: 6244-92-4
PubChem: 4951
ChEBI: 15521
LIPIDMAPS: LMFA07050340
PDB-CCD: DCC[PDBj]
J-GLOBAL: J710.292E
